Wnt/Beta-cat signaling pathway
Macrophages as a Source and Recipient of Wnt Signals. Elizabeth S. Malsin, et al. Front Immunol. 2019;10:1813. PMC6685136, F2

Wnt/β-cat signaling pathway. (A) In the absence of Wnt ligand, cytosolic β-cat is constitutively flagged for degradation by multi-protein complex comprising Adenomatosis Polyposis Coli (APC) protein, Axin, Casein Kinase 1 (CK-1), and Glycogen Synthase Kinase-3 beta (GSK-3β). (B) Wnt engagement of Frizzled (Fz) and low-density lipoprotein receptor-related protein 5 or 6 (Lrp5/6) inhibits β-cat turnover, favoring nuclear translocation and activation of target genes, including the negative feedback regulators zinc and ring finger proteins RNF43/ZNRF3. These E3 ligases antagonize Wnt signals by ubiquitylating Fz receptors, promoting their destruction. (C) R-spondins synergistically promote Wnt signals by binding leucine-rich repeat-containing G-protein coupled receptors (LGR4/5/6) and the E3 ligases RNF43/ZNRF3. This limits the ubiquitylation of Fz receptors, permitting enhanced activation of β-cat target genes. Non-canonical (i.e., β-cat-independent) Wnt signaling is not shown and described elsewhere ().

Text mining of the figure suggests these Homo sapiens genes: LRP6, LRP5, LGR4, RNF43, ZNRF3, LGR6, LGR5, APC
